UMP biosynthesis via salvage pathway in Yersinia pestis bv. Antiqua (strain Nepal516)

Class: Pyrimidine metabolism

Sub-pathway: UMP from uracil
Step 1 of 1: Uracil phosphoribosyltransferase, gene upp (YPN_1311), UniProt Q1CK39, EC 2.4.2.9
  UMP + diphosphate = 5-phospho-alpha-D-ribose 1-diphosphate + uracil [RHEA:13017]
  Cofactors: Mg(2+)
  Regulation: Allosterically activated by GTP.
  Function: Catalyzes the conversion of uracil and 5-phospho-alpha-D-ribose 1-diphosphate (PRPP) to UMP and diphosphate.
  Evidence for the pathway: by sequence model

Sub-pathway: UMP from uridine
Step 1 of 1: Uridine kinase, gene udk (YPN_2456), UniProt Q1CGU6, EC 2.7.1.48
  uridine + ATP = UMP + ADP + H(+) [RHEA:16825]
  cytidine + ATP = CMP + ADP + H(+) [RHEA:24674]
  Location: Cytoplasm
  Evidence for the pathway: by sequence model
